One subsystem of iRhto1108C (BioModels MODEL2408140001), a genome-scale metabolic model of an unnamed organism: 6 reactions and 6 genes.
The model assigns no subsystems; reactions are grouped by the KEGG pathway of their KEGG reaction, so a group may be only a fragment of its pathway.

1. 3-hydroxyacyl-CoA dehydrogenase (3-oxotetradecanoyl-CoA), EC 1.1.1.n12
   (S)-3-hydroxytetradecanoyl-CoA + NAD → 3-oxotetradecanoyl-CoA + H+ + NADH  (peroxisome)
   Genes: FOX2 [rt2994] or HACDx_rt [rt7916]
   KEGG R04739

2. acetyl-CoA C-acyltransferase (lauroyl-CoA), EC 2.3.1.16
   3-oxotetradecanoyl-CoA + CoA → acetyl-CoA + lauroyl-CoA  (peroxisome)
   Genes: POT1 [rt5445] or POTx2_rt [rt6860] or POTx3_rt [rt0697]
   KEGG R03858

3. acetyl-CoA C-acyltransferase (myristoyl-CoA), EC 2.3.1.16
   3-oxopalmitoyl-CoA + CoA → acetyl-CoA + myristoyl-CoA  (peroxisome)
   Genes: POT1 [rt5445] or POTx2_rt [rt6860] or POTx3_rt [rt0697]
   KEGG R03991

4. acetyl-CoA C-acyltransferase (octanoyl-CoA), EC 2.3.1.16
   3-oxodecanoyl-CoA + CoA → acetyl-CoA + octanoyl-CoA  (peroxisome)
   Genes: POT1 [rt5445] or POTx2_rt [rt6860] or POTx3_rt [rt0697]
   KEGG R03778

5. acetyl-CoA C-acyltransferase (decanoyl-CoA), EC 2.3.1.16
   3-oxolauroyl-CoA + CoA → acetyl-CoA + decanoyl-CoA  (peroxisome)
   Genes: POT1 [rt5445] or POTx2_rt [rt6860] or POTx3_rt [rt0697]
   KEGG R04742

6. acyl-CoA thioesterase (n-C16:0), EC 3.1.2.2
   H2O + palmitoyl-CoA → CoA + H+ + palmitate  (peroxisome)
   Genes: TES1 [rt7680]
   KEGG R01274

Subsystem: Fatty acid elongation